FCGR1A: innate immunity interactions
Curated in InnateDB. Organism: Homo sapiens.

CD14 physically associates with FCGR1A (CD64) (physical association; CD14 DNA). fluorescent resonance energy transfer, monocyte, PMID 11745332